Receptor: DRD4
Organism: Homo sapiens
Protein name: Dopamine receptor D4

Ligands in cell-cell communication lists:
- BDNF (Neurotrophic factor BDNF precursor form): listed by CellTalkDB, EMBRACE (via LIANA), LIANA consensus, LRdb, NicheNet v2, OmniPath ligrecextra, Ramilowski 2015, iTALK; putative; PMID 32196115
- DDC (Aromatic-L-amino-acid decarboxylase): listed by OmniPath ligrecextra, Pavlicev 2017
- DDC+SLC18A1: listed by CellChatDB v2, OmniPath ligrecextra; Dopamine signalling; non-protein signaling; PMID 33750903, 35679960, 15521361
- DDC+SLC18A2: listed by CellChatDB v2, OmniPath ligrecextra; Dopamine signalling; non-protein signaling; PMID 33750903, 35679960, 15521361
- DDC+SLC6A3: listed by CellChatDB v2, OmniPath ligrecextra; Dopamine signalling; non-protein signaling; PMID 33750903, 35679960, 15521361
- Dopamine: listed by MEBOCOST, MetaLinksDB; metabolite receptor; metabolite activation; metabolite binding; score 999; PMID 18366720, 23717434, 30967134, 15627814, 12624717, 15292670, 16182111, 21615938, 22725835, 22356182, 22575564, 12707943, 27217152, 33868590, 14605948, 17466074, 16930369, 19931559
- (-)-Morphine: listed by MetaLinksDB; metabolite binding; score 482
- 2-Arachidonyl Glycerol ether: listed by MetaLinksDB; metabolite binding; score 289
- 5-HT-DOPA (made or released through DDC): listed by CellChatDB v2; SerotoninDopamin signalling; non-protein signaling
- AGT (Angiotensinogen): listed by NicheNet v1; predicted
- APLN (Apelin): listed by NicheNet v1; predicted
- Acetaldehyde: listed by MetaLinksDB; metabolite binding; score 379
- Acetylcholine: listed by MetaLinksDB; metabolite activation; score 928
- Adenosine: listed by MetaLinksDB; metabolite binding; score 928
- Alfentanil: listed by MetaLinksDB; metabolite binding; score 273
- Amitriptyline: listed by MetaLinksDB; metabolite binding; score 345
- Amoxapine: listed by MetaLinksDB; metabolite binding; score 957; metabolite inhibition
- Amphetamine: listed by MetaLinksDB; metabolite binding; score 625
- Anandamide: listed by MetaLinksDB; metabolite binding; score 292
- C5 (Complement C5): listed by NicheNet v1; predicted
- CCL19 (C-C motif chemokine 19): listed by NicheNet v1; predicted
- CCL20 (C-C motif chemokine 20): listed by NicheNet v1; predicted
- CCL21 (C-C motif chemokine 21): listed by NicheNet v1; predicted
- CCL25 (C-C motif chemokine 25): listed by NicheNet v1; predicted
- CCL27 (C-C motif chemokine 27): listed by NicheNet v1; predicted
- CCL28 (C-C motif chemokine 28): listed by NicheNet v1; predicted
- CCL5 (C-C motif chemokine 5): listed by NicheNet v1; predicted
- CORT (Cortistatin): listed by NicheNet v1; predicted
- CXCL10 (C-X-C motif chemokine 10): listed by NicheNet v1; predicted
- CXCL11 (C-X-C motif chemokine 11): listed by NicheNet v1; predicted
- CXCL12 (Stromal cell-derived factor 1): listed by NicheNet v1; predicted
- CXCL13 (C-X-C motif chemokine 13): listed by NicheNet v1; predicted
- CXCL16 (C-X-C motif chemokine 16): listed by NicheNet v1; predicted
- CXCL2 (C-X-C motif chemokine 2): listed by NicheNet v1; predicted
- CXCL3 (C-X-C motif chemokine 3): listed by NicheNet v1; predicted
- CXCL5 (C-X-C motif chemokine 5): listed by NicheNet v1; predicted
- CXCL6 (C-X-C motif chemokine 6): listed by NicheNet v1; predicted
- CXCL9 (C-X-C motif chemokine 9): listed by NicheNet v1; predicted
- Carvedilol: listed by MetaLinksDB; metabolite binding; score 274
- Chlorpromazine: listed by MetaLinksDB; metabolite binding; score 972; metabolite inhibition
- Ciprofloxacin: listed by MetaLinksDB; metabolite binding; score 282
- Clenbuterol: listed by MetaLinksDB; metabolite binding; score 276
- Cyclohexylamine: listed by MetaLinksDB; metabolite binding; score 307
- D-Mannose: listed by MetaLinksDB; metabolite binding; score 322
- DA (made or released through TH+DDC+SLC18A1+SLC18A2): listed by NeuronChatDB; Neurotransmitter
- Desipramine: listed by MetaLinksDB; metabolite binding; score 491
- Dopamine (made or released through DDC+SLC18A1): listed by CellPhoneDB v5; Signaling by Serotonin/Dopamine; ligand-receptor
- Dopamine (made or released through DDC+SLC18A2): listed by CellPhoneDB v5; Signaling by Serotonin/Dopamine; ligand-receptor
- Dopamine (made or released through DDC+SLC6A3): listed by CellPhoneDB v5; Signaling by Serotonin/Dopamine; ligand-receptor
- Epinephrine: listed by MetaLinksDB; metabolite activation
- GAL (Galanin peptides): listed by NicheNet v1; predicted
- Glycine: listed by MetaLinksDB; metabolite binding; score 352
- Histamine: listed by MetaLinksDB; metabolite binding; score 935; metabolite activation
- INSL5 (Insulin-like peptide INSL5): listed by NicheNet v1; predicted
- L-Dopa: listed by MetaLinksDB; metabolite binding; score 875; metabolite activation
- MG(0:0/20:4(5Z,8Z,11Z,14Z)/0:0): listed by MetaLinksDB; metabolite binding; score 910
- NPY (Pro-neuropeptide Y): listed by NicheNet v1; predicted
- Norepinephrine: listed by MetaLinksDB; metabolite binding; score 954
- Nortriptyline: listed by MetaLinksDB; metabolite binding; score 412
- Oxymetazoline: listed by MetaLinksDB; metabolite binding; score 270
- PA(16:0/16:0): listed by MetaLinksDB; metabolite binding; score 322
- PDYN (Proenkephalin-B): listed by NicheNet v1; predicted
- PE(16:0/16:0): listed by MetaLinksDB; metabolite binding; score 322
- PENK (Proenkephalin-A): listed by NicheNet v1; predicted
- PF4 (Platelet factor 4): listed by NicheNet v1; predicted
- PMCH (Pro-MCH): listed by NicheNet v1; predicted
- PNOC (Prepronociceptin): listed by NicheNet v1; predicted
- POMC (Pro-opiomelanocortin): listed by NicheNet v1; predicted
- PPBP (Platelet basic protein): listed by NicheNet v1; predicted
- PPY (Pancreatic polypeptide prohormone): listed by NicheNet v1; predicted
- PYY (Peptide YY): listed by NicheNet v1; predicted
- Palmitic acid: listed by MetaLinksDB; metabolite binding; score 467; metabolite activation
- Polyoxyethylene 40 monostearate: listed by MetaLinksDB; metabolite binding; score 287
- Prazosin: listed by MetaLinksDB; metabolite binding; score 497
- Prostaglandin E1: listed by MetaLinksDB; metabolite binding; score 271
- Prostaglandin E2: listed by MetaLinksDB; metabolite binding; score 928
- RLN3 (Relaxin-3): listed by NicheNet v1; predicted
- Retinal: listed by MetaLinksDB; metabolite binding; score 322
- SAA1 (Serum amyloid A-1 protein): listed by NicheNet v1; predicted
- SST (Somatostatin): listed by NicheNet v1; predicted
- Serotonin: listed by MetaLinksDB; metabolite activation; metabolite binding; score 950
- SerotoninDopamin (made or released through DDC): listed by CellPhoneDB v5; Signaling by Serotonin/Dopamine; ligand-receptor
- TH (Tyrosine 3-monooxygenase): listed by HPMR (via LIANA)
- Tamsulosin: listed by MetaLinksDB; metabolite binding; score 325
- Thioproperazine: listed by MetaLinksDB; metabolite binding; score 727
- Thiothixene: listed by MetaLinksDB; metabolite binding; score 620; metabolite inhibition
- Thymidine: listed by MetaLinksDB; metabolite binding; score 205
- Trazodone: listed by MetaLinksDB; metabolite binding; score 416
- Trehalose: listed by MetaLinksDB; metabolite binding; score 322
- Valsartan: listed by MetaLinksDB; metabolite binding; score 417; metabolite activation
- beta-Ionone: listed by MetaLinksDB; metabolite binding; score 322